IMP biosynthesis via de novo pathway in Bacillus cereus (strain AH187)

Class: Purine metabolism

Sub-pathway: 5-amino-1-(5-phospho-D-ribosyl)imidazole from N(2)-formyl-N(1)-(5-phospho-D-ribosyl)glycinamide
Step 1 of 2: Phosphoribosylformylglycinamidine synthase subunit PurL, gene purL (BCAH187_A0367), UniProt B7HS32, EC 6.3.5.3
  N(2)-formyl-N(1)-(5-phospho-beta-D-ribosyl)glycinamide + L-glutamine + ATP + H2O = 2-formamido-N(1)-(5-O-phospho-beta-D-ribosyl)acetamidine + L-glutamate + ADP + phosphate + H(+) [RHEA:17129]
  Location: Cytoplasm
  Function: Part of the phosphoribosylformylglycinamidine synthase complex involved in the purines biosynthetic pathway. Catalyzes the ATP-dependent conversion of formylglycinamide ribonucleotide (FGAR) and glutamine to yield formylglycinamidine ribonucleotide (FGAM) and glutamate. The FGAM synthase complex is composed of three subunits. PurQ produces an ammonia molecule by converting glutamine to glutamate. PurL transfers the ammonia molecule to FGAR to form FGAM in an ATP-dependent manner. PurS interacts with PurQ and PurL and is thought to assist in the transfer of the ammonia molecule from PurQ to PurL.
  Evidence for the pathway: by sequence model
Step 1 of 2: Phosphoribosylformylglycinamidine synthase subunit PurQ, gene purQ (BCAH187_A0366), UniProt B7HS31, EC 6.3.5.3, 3.5.1.2
  N(2)-formyl-N(1)-(5-phospho-beta-D-ribosyl)glycinamide + L-glutamine + ATP + H2O = 2-formamido-N(1)-(5-O-phospho-beta-D-ribosyl)acetamidine + L-glutamate + ADP + phosphate + H(+) [RHEA:17129]
  L-glutamine + H2O = L-glutamate + NH4(+) [RHEA:15889]
  Location: Cytoplasm
  Evidence for the pathway: by sequence model
Step 2 of 2: Phosphoribosylformylglycinamidine cyclo-ligase, gene purM (BCAH187_A0369), UniProt B7HS34, EC 6.3.3.1
  2-formamido-N(1)-(5-O-phospho-beta-D-ribosyl)acetamidine + ATP = 5-amino-1-(5-phospho-beta-D-ribosyl)imidazole + ADP + phosphate + H(+) [RHEA:23032]
  Location: Cytoplasm
  Evidence for the pathway: by sequence model

Sub-pathway: 5-amino-1-(5-phospho-D-ribosyl)imidazole-4-carboxamide from 5-amino-1-(5-phospho-D-ribosyl)imidazole-4-carboxylate
Step 1 of 2: Phosphoribosylaminoimidazole-succinocarboxamide synthase, gene purC (BCAH187_A0364), UniProt B7HS29, EC 6.3.2.6
  5-amino-1-(5-phospho-D-ribosyl)imidazole-4-carboxylate + L-aspartate + ATP = (2S)-2-[5-amino-1-(5-phospho-beta-D-ribosyl)imidazole-4-carboxamido]succinate + ADP + phosphate + 2 H(+) [RHEA:22628]
  Evidence for the pathway: by sequence model

Sub-pathway: 5-formamido-1-(5-phospho-D-ribosyl)imidazole-4-carboxamide from 5-amino-1-(5-phospho-D-ribosyl)imidazole-4-carboxamide (10-formyl THF route)
Step 1 of 1: Bifunctional purine biosynthesis protein PurH, gene purH (BCAH187_A0371), UniProt B7HS36, EC 2.1.2.3, 3.5.4.10
  (6R)-10-formyltetrahydrofolate + 5-amino-1-(5-phospho-beta-D-ribosyl)imidazole-4-carboxamide = 5-formamido-1-(5-phospho-D-ribosyl)imidazole-4-carboxamide + (6S)-5,6,7,8-tetrahydrofolate [RHEA:22192]
  IMP + H2O = 5-formamido-1-(5-phospho-D-ribosyl)imidazole-4-carboxamide [RHEA:18445]
  Evidence for the pathway: by sequence model

Sub-pathway: IMP from 5-formamido-1-(5-phospho-D-ribosyl)imidazole-4-carboxamide
Step 1 of 1: Bifunctional purine biosynthesis protein PurH, gene purH (BCAH187_A0371), UniProt B7HS36, EC 2.1.2.3, 3.5.4.10
  (6R)-10-formyltetrahydrofolate + 5-amino-1-(5-phospho-beta-D-ribosyl)imidazole-4-carboxamide = 5-formamido-1-(5-phospho-D-ribosyl)imidazole-4-carboxamide + (6S)-5,6,7,8-tetrahydrofolate [RHEA:22192]
  IMP + H2O = 5-formamido-1-(5-phospho-D-ribosyl)imidazole-4-carboxamide [RHEA:18445]
  Evidence for the pathway: by sequence model
